The Na+-translocating NADH:Quinone Dehydrogenase (Na-NDH or NQR) Family (TC 3.D.5)
============================================================

Transporter Classification Database family. Class 3: Primary Active Transporters; subclass 3.D: Oxidoreduction-driven transporters. Superfamily: Urea Transporter/Na+ Exporter (UT/RnfD/NqrB) Superfamily.

The Na-NDH enzyme complex (also called the Na+-NQR complex) from Vibrio alginolyticus contains noncovalently bound FAD and two covalently bound FMNs as cofactors and has one iron-sulfur center of the Fe2S2 type. Electrons from NADH are donated to the quinone pool. The complex has six subunits which are not homologous to those of the proteins of the NDH family (TC #3.D.1). Five of these subunits are probably integral membrane proteins. The V. harveyi and V. cholerae enzyme complexes have also been purified and have similar properties. Homologous subunits are encoded within the genomes of Haemophilus influenzae and several other Gram-negative marine and blood-borne bacteria (Verkhovsky and Bogachev, 2010). Additionally, two additional proteins, ApbE and NqrM (DUF539), are essential for activity. ApbE is responsible for covalent attachment of flavin mononucleotide (FMN) while NqrM is necessary for biogenesis (Kostyrko et al. 2016).

Juárez et al., 2009 defined the complete sequence of redox carriers in the electrons transfer pathway through the Na+-pumping NQR enzyme. Electrons flow from NADH to quinone through the FAD in subunit F, the 2Fe-2S center, the FMN in subunit C, the FMN in subunit B, and finally riboflavin. The reduction of the FMN(C) to its anionic flavosemiquinone state is the first Na+-dependent process, suggesting that reduction of this site is linked to Na+ uptake. During the reduction reaction, two FMNs are transformed to their anionic flavosemiquinone in a single kinetic step. Subsequently, FMN(C) is converted to the flavohydroquinone, accounting for the single anionic flavosemiquinone radical in the fully reduced enzyme. A model of the electron transfer steps in the catalytic cycle of Na+-NQR has been presented by Juárez et al., 2009 and Juárez et al., 2010.

Most bacteria that exhibit the Na-NDH system contain the six subunit-encoding genes in a single operon in the same gene order: nqrA-F. A is relatively hydrophilic; B, D and E are very hydrophobic; B and C contain the covalently bound flavins, linked by phosphodiester linkages, and F contains motifs for binding an FeS center, FAD and NADH (Häse and Barquera, 2001). The enzyme also contains riboflavin (1:1 stoichiometry) that is a neutral flavin semiquinone in the oxidized form of the enzyme and an anionic flavin semiquinone in the reduced form (Barquera et al., 2002). The e-/Na+ stoichiometry is 1:1. The protons required for ubiquinone reduction to ubiquinol are taken up from the cytoplasm. The large, peripheral NqrA subunit of Na+-NQR binds one molecule of ubiquinone-8 (Q(8)) (Casutt et al., 2011). A mutation in NqrB (D397N) uncouples transport from electron transfer in the presence of K+ (Shea et al. 2015).

The membrane topologies of the six subunits of Na+-translocating NADH:quinone oxidoreductase (Na+-NQR) from Vibrio cholerae have been determined by a combination of topology prediction algorithms and the construction of C-terminal fusions (Duffy and Barquera, 2006). NqrA is localized to the cytoplasmic side of the membrane. NqrB has nine transmembrane helices and residue T236, the binding site for flavin mononucleotide (FMN), resides in the cytoplasm. NqrC consists of two transmembrane helices with the FMN binding site at residue T225 on the cytoplasmic side. NqrD and NqrE show almost mirror image topologies, each consisting of six transmembrane helices; the results for NqrD and NqrE are consistent with the topologies of Escherichia coli homologues YdgQ and YdgL, respectively. The NADH, flavin adenine dinucleotide, and Fe-S center binding sites of NqrF are localized to the cytoplasm. The determination of the topologies of these subunits provides insight into the locations of all redox cofactors localized to the cytoplasmic side of the membrane (Duffy and Barquera, 2006).

The Na(+)-translocating NADH:quinone oxidoreductase (Na+-NQR) from Vibrio cholerae is a respiratory flavo-FeS complex composed of the six subunits NqrA-F. The Na+-NQR was produced as His(6)-tagged protein by homologous expression in V. cholerae. The isolated complex contained near-stoichiometric amounts of non-covalently bound FAD and riboflavin, catalyzed NADH-driven Na+ transport, and was inhibited by 2-n-heptyl-4-hydroxyquinoline-N-oxide (Tao et al., 2008). EPR spectroscopy showed that Na+-NQR contained low amounts of a neutral flavosemiquinone. Reduction with NADH resulted in the formation of an anionic flavosemiquinone. Subsequent oxidation of the Na+-NQR with ubiquinone-1 or O2 led to the formation of a neutral flavosemiquinone.

Redox titration of the electronic spectra of the prosthetic groups of the Na+-translocating NADH:quinone oxidoreductase (Na+-NQR) from Vibrio harveyi at different pH values showed five redox transitions corresponding to the four flavin cofactors of the enzyme and one additional transition reflecting oxidoreduction of the [2Fe-2S] cluster (Bogachev et al., 2009). The pH dependence of the measured midpoint redox potentials showed that the two-electron reduction of the FAD located in the NqrF subunit was coupled with the uptake of only one H+. The one-electron reduction of the neutral semiquinone of riboflavin and the formation of anion flavosemiquinone from the oxidized FMN bound to the NqrB subunit were not coupled to proton uptake. The two sequential one-electron reductions of the FMN residue bound to the NqrC subunit showed pH-independent formation of the anion radical in the first step and the formation of fully reduced flavin coupled to the uptake of one H+ in the second step. All four flavins stayed in the anionic form in the fully reduced enzyme. None of the six redox transitions in Na+-NQR showed dependence of its midpoint redox potential on the concentration of sodium ions (Bogachev et al., 2009).

Na+-NQR is widely distributed among marine and pathogenic bacteria. It converts the energy from the oxidation of NADH and the reduction of quinone into an electrochemical Na+-gradient. All six constituents of theNQR complex are homologous to the six proteins of the RNF complex (3.D.6). Juárez and Barquera 2012 proposed that sodium pumping is coupled to the redox reactions by a novel mechanism, which operates at multiple sites, is indirect, and is mediated by conformational changes in the proteins.

The Na+-NQR complex consists of six subunits, NqrA, B, C, D, E and F. Steuber et al. 2014 presented the crystal structure of the Na+-NQR complex of Vibrio cholerae at 3.5 Å resolution. The arrangement of cofactors both at the cytoplasmic and the periplasmic side of the complex, together with an iron centre in the membrane-embedded part, revealed an electron transfer pathway from the NADH-oxidizing cytoplasmic NqrF subunit across the membrane to the periplasmic NqrC and back to the quinone reduction site on NqrA, located in the cytoplasm. The sodium channel is localized in subunit NqrB, the largest membrane subunit of the Na+-NQR and is structurally related to urea and ammonia transporters. On the basis of the structure, a mechanism of redox-driven Na+ translocation was proposed where the change in redox state of the flavin mononucleotide cofactor in NqrB triggers the transport of Na+ through the channel (Steuber et al. 2014).

The entire Na+-NQR complex has dimensions of 87 Å × 138 Å × 52 Å. The transmembrane part of Na+-NQR is formed by subunits NqrB, NqrD and NqrE, which are integral membrane proteins with small domains in the cytoplasm or periplasm. NqrA, NqrC and NqrF are large hydrophilic subunits with the latter two anchored via a single transmembrane helix in the cytoplasmic membrane. The hydrophilic subunits NqrA and NqrF protrude into the cytoplasm, whereas NqrC resides in the periplasm. NqrA, which lacks transmembrane helices, is tightly bound to NqrB, forming a complex with a large interaction surface. Subunits NqrD and NqrE form a central structural unit that interacts with NqrB on one side and the transmembrane helices of NqrC and NqrF on the opposed sid (Steuber et al. 2014).

The transport reaction catalyzed by the Na+-NDH complex is:

NADH + quinone + nNa+ (in) → NAD+ + quinol + nNa+ (out).